Enterotoxigenic B
Anaerobic gut bacteria and their potential role in the initiation, exacerbation, and development of human colorectal cancer: a narrative review. Sahar Sabour, et al. Front Cell Infect Microbiol. 2025;15(NA). PMC12331651, F5

Enterotoxigenic B. fragilis increases intestinal secretion and cell signaling via the β-catenin/Wnt pathway. Moreover, BFT activates nuclear factor-κB (NF-κB) and promotes the production of inflammatory cytokines
